Text mining of the figure suggests these Homo sapiens genes: MTOR, PIK3CA, PIK3CB, PIK3CD, PIK3CG, PIK3R3, PIK3R4, PIK3R5, PIK3R6, PIK3R1, PIK3R2, AKT1, AKT2, AKT3, NEUROD1, TUBB4B

Caption: NS effectively modulates the PI3K/Akt/mTOR signaling pathway and inhibits lipid transport, inflammation, and apoptosis in macrophages by enhancing autophagy
Paper: Synergistic effects of notoginsenoside R1 and saikosaponin B2 in atherosclerosis: A novel approach targeting PI3K/AKT/mTOR pathway and macrophage autophagy. Yihua Wang, et al. PLoS One. 2025;20(6). PMC12204583, F10
Pathway figure: NS effectively modulates the PI3K/Akt/mTOR signaling pathway and inhibits lipid transport, inflammation, and apoptosis in macrophages by enhancing autophagy
